Oripavine (cpd03685) in ModelSEED biochemistry

formula C18H20NO3, charge 1, mass 297.0; SMILES COC1=CC=C2[C@H]3Cc4ccc(O)c5c4[C@@]2(CC[NH+]3C)[C@H]1O5; InChIKey ZKLXUUYLEHCAMF-UUWFMWQGSA-O

KEGG C06175; MetaCyc CPD-7713

Formed in:
- Morphinone <=> Oripavine (rxn02627, EC 1.14.11.31)
- Thebaine <=> Oripavine (rxn03476, EC 1.14.11.32)
- O2 + 2-Oxoglutarate + Thebaine => CO2 + Succinate + Formaldehyde + Oripavine (rxn39485, EC 1.14.11.32)
Consumed in:
- O2 + 2-Oxoglutarate + Oripavine => CO2 + Succinate + Formaldehyde + Morphinone (rxn39413)